SKP1
Type: protein
Organism: Homo sapiens
Identifier: P63208
Protein name: S-phase kinase-associated protein 1

Curated causal relations that act on it:
1. FBXW11 (F-box/WD repeat-containing protein 11) up-regulates SKP1 by binding.
  Evidence (PMID 10023660; Homo sapiens): The scf is composed of skp1, cdc53/cul1, and a specificity-conferring f-box protein. F-box proteins contain two domains, an f-box motif that binds skp1 and allows assembly into skp1/cdc53 complexes, and a second proteinprotein interaction domain that interacts specifically with one or more target proteins. Cdc53/cul1, in turn, interacts with both the e2 and the skp1/f-box protein complex.
2. miR-582-5p (microRNA) destabilizes SKP1 by post transcriptional regulation.
  Evidence (PMID 36592647; Mus musculus, RAW-264.7 cell): MiR-582-5p targets Skp1 and regulates NF-κB signaling-mediated inflammation